The DUF4013 (DUF4013) Family (TC 9.B.330)
=========================================

Transporter Classification Database family. Class 9: Incompletely Characterized Transport Systems; subclass 9.B: Putative transport proteins.

The DUF4013 (DUF4013) Family

These proteins appear to occur as single proteins encoded by genes adjacent to genes of unrelated apparent functions, but sometimes they are adjacent to another membrane protein of similar seqence. In several systems examined, ABC-type ATPases do not appear to occur within the same operon. These proteins are found in Archaea and Bacteria. They can have from 4 to 6 TMSs, and sometimes have hydrophilic extensions. The proteins with TC# 9.B.330.4.X are annotated as prolipoprotein diacylglyceryl transferases as are some of their homologues in NCBI.